MNXR175641: phosphatidylserine decarboxylase

Reaction: L-1-PHOSPHATIDYL-SERINE (MNXM1108039) + H(+) (MNXM1) = L-1-PHOSPHATIDYL-ETHANOLAMINE (MNXM1108119) + CO2 (MNXM13)
Mass and charge balanced.
EC numbers: 4.1.1.65 (phosphatidylserine decarboxylase)

The same reaction in each source database:
- ModelSEED rxn20567 (phosphatidylserine decarboxylase; PHOSPHASERDECARB-RXN.c; PS decarboxylase; phosphatidyl-L-serine carboxy-lyase; phosphatidyl-L-serine carboxy-lyase (phosphatidylethanolamine-forming)): H+ + L-1-PHOSPHATIDYL-SERINE = CO2 + L-1-PHOSPHATIDYL-ETHANOLAMINE
- ModelSEED rxn20568 (phosphatidylserine decarboxylase; PHOSPHASERDECARB-RXN.m; PS decarboxylase; phosphatidyl-L-serine carboxy-lyase; phosphatidyl-L-serine carboxy-lyase (phosphatidylethanolamine-forming)): H+ + L-1-PHOSPHATIDYL-SERINE = CO2 + L-1-PHOSPHATIDYL-ETHANOLAMINE
